EC 2.4.1.80: ceramide glucosyltransferase (BRENDA) (part 4 of 5)
Reaction: UDP-glucose + an N-acylsphingosine = UDP + a D-glucosyl-N-acylsphingosine

KM:
- 0.0069 mM for UDP-glucose (in absence of c-Fos); Homo sapiens [Crespo 2008]
- 0.0079 mM for UDP-glucose (in presence of c-Fos); Homo sapiens [Crespo 2008]
- 0.0087 mM for UDP-glucose; Rattus norvegicus [Matsuo 1992]
- 0.013 mM for N-(6-((4-nitrobenz-2-oxa-1,3-diazol-7-yl)amino)caproyl)-O1-D-glucosyl-sphingosine (in absence of c-Fos); Homo sapiens [Crespo 2008]
- 0.02 mM for N-(6-((4-nitrobenz-2-oxa-1,3-diazol-7-yl)amino)caproyl)-O1-D-glucosyl-sphingosine (in presence of c-Fos); Homo sapiens [Crespo 2008]
- 0.022 mM for UDP-glucose; Sus scrofa [Coste 1985]
- 0.03877 mM for NBD C6-ceramide (substrate is fluorescent); Homo sapiens [Gupta 2010]
- 0.04055 mM for C6-ceramide (in tumor of NCI/ADR-RES); Homo sapiens [Gupta 2010]
- 0.054 mM for ceramide; Sus scrofa [Coste 1985]
- 0.08 mM for ceramide; Gallus gallus [Basu 1973]
- 0.12 mM for UDP-glucose; Gallus gallus [Basu 1973]
- 0.2 mM for UDP-glucose; Raphanus sativus [Nakayama 1995]
- 0.292 mM for ceramide; Rattus norvegicus [Matsuo 1992]

Specific activity:
- activity in brain homogenates; Gallus gallus, Cavia porcellus, Homo sapiens, Rattus norvegicus, Sus scrofa, Ovis aries [Basu 1973]
- assay method development; Mus musculus, Rattus norvegicus, Cricetulus griseus, Danio rerio [Shukla 1990, Matsuo 1992, Hayashi 2005]
- fluorescence assay method; Rattus norvegicus [Marks 2000]
- 0.00000034 µmol/min/mg (CHO cell line mutant Z65); Cricetulus griseus [Saito 2002]
- 0.00000139 µmol/min/mg (CHO cell line K-1); Cricetulus griseus [Saito 2002]
- 0.0000065 µmol/min/mg; Sus scrofa [Coste 1985]
- 0.0000082 µmol/min/mg (whole epidermis); Mus musculus [Chujor 1998]
- 0.00017 µmol/min/mg (recombinant enzyme in cell extract of cell line KB-3-1); Homo sapiens [Gouaze 2004]
- 0.0002 µmol/min/mg (microsomal fraction, 30°C); Raphanus sativus [Nakayama 1995]
- 0.00021 µmol/min/mg (recombinant enzyme in cell extract of cell line KB-A1); Homo sapiens [Gouaze 2004]
- 0.00024 µmol/min/mg (recombinant enzyme in cell extract of cell line KB-V.1); Homo sapiens [Gouaze 2004]
- 0.00025 µmol/min/mg (recombinant enzyme in cell extract of cell line KB-A.05); Homo sapiens [Gouaze 2004]
- 0.00031 µmol/min/mg; Rattus norvegicus [Matsuo 1992]
- 0.00036 µmol/min/mg (recombinant enzyme in cell extract of cell line KB-V1); Homo sapiens [Gouaze 2004]
- 0.0007 µmol/min/mg (Golgi fraction); Sus scrofa [Coste 1985]
- 0.0436 µmol/min/mg (purified enzyme); Rattus norvegicus [Paul 1996]

Function:
- the use of ethyl-2-amino-6-bromo-(1-cyano-2-ethoxy-2-oxoethyl)-4H-chromene-3-carboxylate, i.e. HA14-1, as a Bcl-2 inhibitor in studies of apoptosis might produce misleading results, because HA14-1 can also affect a ceramide-mediated cell death pathway by inhibiting GlcT-1. Bcl-2 is a protein factor known to suppress apoptosis by binding and inactivating pro-apoptotic proteins such as Bax and BH3-only family proteins; Homo sapiens [Niino 2013]
- vinorelbine works as an anticancer agent by inducing cell growth inhibition and cell apoptosis; Homo sapiens [Chiu 2015]
- malfunction (In an analysis of microarray data of in a large cohort of 1681 breast tumors, there was a benefit for disease free survival for patients with tumors displaying low levels of GCS expression, especially in tumors with a positive estrogen receptor (ER) status.); Homo sapiens [Ruckhaeberle 2009]
- malfunction (enzyme inhibitors affect the expression of lactosylceramide, neolacto, ganglio, and globo series glycosphingolipids in a panel of human cancer cell lines. Their cell-surface glycosphingolipid expression considerably varies among cell lines and sublethal concentrations (IC10) of both inhibitors preferentially and significantly reduce the expression of globo Gb3 glycosphingolipids in the cancer cell lines IGROV1, BG1, HT29 and T47D, whereas globo SSEA3 glycosphingolipid expression is only reduced in BG1 cells. The neolacto and ganglio glycosphingolipid series is not affected. Lactosylceramider, the precursor of all GlcCer-related glycosphingolipids, is significantly reduced only in BG1 cells treated with DL-threo-1-phenyl-2-palmitoylamino-3-morpholino-1-propanol, overview); Homo sapiens [Alam 2015]
- malfunction (genetically silencing the enzyme induces apoptosis with induced ceramide accumulation, accompanied by a decrease in glucosylceramide, and inhibits Bcl-xL function. Simultaneous GCS inhibition and VNR treatment causes a decrease in Bcl-xL expression. Pharmacologically inhibiting enzyme GCS induces ceramide accumulation in vinorelbine-treated A549 and AS2 cells); Homo sapiens [Chiu 2015]
- malfunction (inhibiting UDP-glucose ceramide glycosyltransferase increases the susceptibility of p53-deficient cells, but not p53-expressing cells, to mitomycin C. Enzyme down-regulation contributes to the accumulation of ceramide in cells lacking p53); Homo sapiens [Haynes 2012]
- malfunction (reduced enzyme expression in the fat body causes a reduction of fat storage); Drosophila melanogaster [Kohyama-Koganeya 2011]
- malfunction (silencing glucosylceramide synthase expression disrupts Gb3 synthesis and selectively kills breast cancer stem cells through deactivation of c-Src/beta-catenin signaling); Homo sapiens [Gupta 2012]
- malfunction (substrate reduction therapy by selectively inhibiting glucosylceramide synthase is used in treatment of Fabry disease, an X-linked inherited glycosphingolipid storage disorder, that is caused by the deficient activity of alpha-galactosidase A, which results in the lysosomal accumulation in various cell types of its glycolipid substrates, including globotriaosylceramide and lysoglobotriaosylceramide (globotriaosyl lysosphingolipid), leading to kidney, heart, and cerebrovascular disease. Kidneys of both Fabry and wild-type mice treated with enzyme inhibitor GCS Genz-682452 show reductions of galactosylceramide (about 85%) and digalactosylceramide (about 60%), a combination therapy with Genz-682452 and alpha-galactosidase A is more efficacious than either therapy alone at reducing glycosphingolipid levels in Fabry mice, phenotype, overview); Mus musculus [Ashe 2015]
- malfunction (when each gene function is disrupted, the brood size of the animal markedly decreases and abnormal oocytes and multinucleated embryos are formed. Knockdown of the germline expression of gene cgt-3 results in abnormal oocyte formation and abnormal embryonic cell division); Caenorhabditis elegans [Nomura 2011]
- metabolism (glucosylceramide synthase catalyzes the first committed step in the biosynthesis of glucosylceramide-related glycosphingolipids, pathway overview); Homo sapiens [Alam 2015]
- metabolism (key enzyme for the synthesis of glycosphingolipids which plays a role in physiology and diseases for instance in drug-resistant cancers); Homo sapiens [Gupta 2010]
- physiological function (an increase in glucosylceramide synthase induces Bcl-xL-mediated cell survival in vinorelbine-resistant lung adenocarcinoma cells, potential mechanism of glucosylceramide synthase-mediated Vinca alkaloid vinorelbine resistance in human lung adenocarcinoma cells, overview); Homo sapiens [Chiu 2015]
- physiological function (glucosylceramide synthase expression in the fat body regulates energy metabolism in Drosophila melanogaster); Drosophila melanogaster [Kohyama-Koganeya 2011]
- physiological function (the Ugcg gene is indispensable in the gremlin in oocyte formation and early embryonic division); Caenorhabditis elegans [Nomura 2011]
- physiological function (the enzyme catalyzes the transfer of glucose from UDP-glucose to ceramide to form glucosylceramide); Homo sapiens [van den Berg 2015]
- physiological function UGCG overexpression in breast cancer cells leads to morphological changes, which enhance proliferation and doxorubicin resistance. These effects seem to be mediated by an altered composition of glycosphingolipid-enriched microdomains, especially an accumulation of globotriaosylceramide and glucosylceramide, which leads to an activation of Akt and ERK1/2. The induction of the Akt and ERK1/2 signaling pathway results in an increased gene expression of multidrug resistance protein 1 and anti-apoptotic genes and a decrease of pro-apoptotic gene expression; Homo sapiens [Wegner 2018]

Expression:
- HSP70 influence on gene expression; Canis lupus familiaris, Chlorocebus aethiops [Niimura 2010]
- down-regulated (in the absence of p53, mitomycin C treatment elicits a down-regulation of the enzyme); Homo sapiens [Haynes 2012]
- down-regulated (the mixed-backbone oligonucleotide MBO-asGCS considerable decreases mRNA levels in murine tumor cell lines); Mus musculus [Patwardhan 2009]
- down-regulated (the mixed-backbone oligonucleotide MBO-asGCS decreases mRNA levels in human tumor cell lines by 65%); Homo sapiens [Patwardhan 2009]
- up-regulated (Vinca alkaloid vinorelbine induces the enzyme in vinorelbine-resitant cells); Homo sapiens [Chiu 2015]
- up-regulated (after 17 h under a 42°C heat stress, GluT mRNA increased to 142%); Chlorocebus sabaeus [Niimura 2010]
- up-regulated (after 24 h under a 42°C heat stress, GluT mRNA significantly increased to 714%); Canis lupus familiaris [Niimura 2010]
- up-regulated (cell culture under 42°C heat stress for 17 h, increase of gene expression to 142%); Chlorocebus aethiops [Niimura 2010]
- up-regulated (cell culture under 42°C heat stress for 24 h, increase of gene expression to 714%); Canis lupus familiaris [Niimura 2010]
- up-regulated (glucosylceramide synthase expression is enhanced in breast cancer stem cells but not in normal mammary epithelial stem cells); Homo sapiens [Gupta 2012]

Localisation:
- N-terminal and TM regions of the enzyme are required for localization in the Golgi apparatus; Drosophila melanogaster [Kohyama-Koganeya 2004]
- enzyme is not associated with synaptosomes and myelin; Rattus norvegicus [Shah 1973]
- type III membrane protein; Rattus norvegicus [Ichikawa 1998]
- endoplasmic reticulum (perinuclear and membranes); Drosophila melanogaster [Kohyama-Koganeya 2004]
- Golgi apparatus; Sus scrofa [Coste 1985]
- Golgi apparatus (membranes); Drosophila melanogaster [Kohyama-Koganeya 2004]
- Golgi membrane; Sus scrofa, Rattus norvegicus, Caenorhabditis elegans [Durieux 1990, Coste 1985, Paul 1996, Marks 1999, Marza 2009]
- Golgi membrane (integral membrane protein); Sus scrofa [Marks 2000]
- Golgi membrane (orientation to the cytosolic side); Rattus norvegicus [Ichikawa 1998, Marks 2000]
- membrane; Gallus gallus, Rattus norvegicus, Sus scrofa, Raphanus sativus [Basu 1973, Shah 1973, Matsuo 1992, Durieux 1990, Coste 1985, Nakayama 1995]
- membrane (bound); Homo sapiens [Hillig 2005]
- membrane (enzyme contains a membrane-spanning region); Drosophila melanogaster [Kohyama-Koganeya 2004]
- microsome; Mus musculus, Raphanus sativus, Rattus norvegicus, Homo sapiens [Paul 1993, Nakayama 1995, Chujor 1998, Ichikawa 1998, Marks 1999, Niino 2013]
- microsome (associated with membranes, structural integrity of the microsomal membranes is essential for activity); Rattus norvegicus [Shah 1973, Marks 1999]

Source tissue:
- enzyme is expressed in all developmental stages; Drosophila melanogaster [Kohyama-Koganeya 2004]
- intraerythrocytic stages of the parasite; Plasmodium falciparum [Couto 2004]
- ubiquitous distribution; Rattus norvegicus [Ichikawa 1998]
- 3T3-L1 cell; Mus musculus [Aerts 2007]
- A-549 cell (high enzyme expression level and content); Homo sapiens [Chiu 2015]
- B-16 cell; Homo sapiens [Niino 2013]
- bone marrow (of leukaemic patients before chemotherapy); Homo sapiens [Itoh 2003]
- brain; Mus musculus, Gallus gallus, Cavia porcellus, Homo sapiens, Rattus norvegicus, Sus scrofa, Ovis aries [Paul 1993, Basu 1973, Shah 1973, Matsuo 1992, Vunnam 1979, Marks 1999, Wu 1999, Shayman 2000, Ashe 2015]
- brain (mRNA); Homo sapiens [Ichikawa 1996]
- breast cancer cell; Homo sapiens [Gupta 2012, Alam 2015]
- cerebellar cortex (GCS expression is significantly decreased in cortex of Alzheimer disease patients); Homo sapiens [Marks 2008]
- CHO cell (strain K1, and GM3-mutant strain Z65); Cricetulus griseus [Saito 2002]
- CHOP cell (ovary cells expressing the LT antigen); Cricetulus griseus [Hayashi 2005]
- CL1-5 cell (high enzyme expression level and content); Homo sapiens [Chiu 2015]
- COS-7 cell; Chlorocebus aethiops [Niimura 2010]
- cotyledon; Raphanus sativus [Nakayama 1995]
- digestive tract; Caenorhabditis elegans [Marza 2009]
- embryo; Gallus gallus, Danio rerio [Basu 1973, Hayashi 2005]
- epidermis (80% of the activity in outer epidermis, 20% in lower epidermis); Mus musculus [Chujor 1998]
- fat body; Drosophila melanogaster [Kohyama-Koganeya 2011]
- granule cell (cerebellar granule cells are treated with GCS inhibitor D-threo-2-palmitoylamino-3-pyrrolidino-1-propanol which induces an increase in log-chain ceramides, loss of viability and dramatic changes in neuron/neurite morphology); Rattus norvegicus [Marks 2008]
- heart; Mus musculus [Ashe 2015]
- heart (mRNA); Homo sapiens [Ichikawa 1996]
- HL-60 cell; Homo sapiens [Itoh 2003, Li 2008]
- hypocotyl (highest activity); Raphanus sativus [Nakayama 1995]
- keratinocyte; Homo sapiens [Marks 1999, Shayman 2000, Marks 2000]
- kidney; Mus musculus, Homo sapiens, Canis lupus familiaris, Chlorocebus sabaeus [Shukla 1990, Shayman 2000, Niimura 2010, Ashe 2015]
- kidney (mRNA); Homo sapiens [Ichikawa 1996]
- kidney cell line; Canis lupus familiaris [Niimura 2010]
- leukemia cell (it is shown that overexpression of the GCS gene is associated with multidrug resistance of leukemia cells); Homo sapiens [Xie 2008]
- leukemia cell line (HL-60/ADR); Homo sapiens [Itoh 2003]
- liver; Mus musculus, Rattus norvegicus, Homo sapiens [Paul 1993, Vunnam 1979, Paul 1996, Ichikawa 1998, Marks 1999, Marks 2000, Ashe 2015]
- liver (low level); Rattus norvegicus [Marks 2000]
- liver (mRNA); Homo sapiens [Ichikawa 1996]
- lung; Rattus norvegicus, Homo sapiens, Mus musculus [Marks 2000, Ashe 2015]
- lung (mRNA); Homo sapiens [Ichikawa 1996]
- lung adenocarcinoma cell (vinorelbine-resistant, high expression of enzyme GCS in lung cancer cells resistant to vinorelbine-induced apoptosis); Homo sapiens [Chiu 2015]
- macrophage; Mus musculus [Wennekes 2009]
- MDCK cell; Canis lupus familiaris [Shayman 2000, Niimura 2010]
- melanoma cell; Homo sapiens [Niino 2013]
- mononuclear cell; Homo sapiens [Itoh 2003]
- neuroepithelioma cell; Homo sapiens [Di Sano 2003]
- NIH-3T3 cell; Mus musculus [Aerts 2007]
- pancreas (mRNA); Homo sapiens [Ichikawa 1996]
- peripheral blood (peripheral blood cell of leukaemic patients before chemotherapy); Homo sapiens [Itoh 2003]
- placenta (mRNA); Homo sapiens [Ichikawa 1996]
- promyelocytic leukemia cell line; Homo sapiens [Dbaibo 2007]
- root; Raphanus sativus [Nakayama 1995]
- seedling; Raphanus sativus [Nakayama 1995]
- skeletal muscle (mRNA); Homo sapiens [Ichikawa 1996]
- spleen; Rattus norvegicus, Mus musculus [Marks 2000, Ashe 2015]
- submaxillary ganglion; Sus scrofa [Durieux 1990, Coste 1985]
- T-cell acute lymphoblastic leukemia cell; Homo sapiens [Dbaibo 2007]
- testis; Rattus norvegicus [Marks 2000]
- U2-OS cell (U2OS-AS cell, construction of the pHA-E6S and pHA-E6AS plasmids, which respectively contain either the sense or the antisense versions of epitope-tagged E6 (HA-E6) under the control of the CMV promoter, and establishment of the U2OSE64b and U2OSE6AS cell lines by stable transfection with these plasmids has been described previously); Homo sapiens [Haynes 2012]
- U2-OS cell (U2OS-E6b4 cell, construction of the pHA-E6S and pHA-E6AS plasmids, which respectively contain either the sense or the antisense versions of epitope-tagged E6 (HA-E6) under the control of the CMV promoter, and establishment of the U2OSE64b and U2OSE6AS cell lines by stable transfection with these plasmids has been described previously); Homo sapiens [Haynes 2012]

Variants:
- Ugcg flox/flox, mice that lack oligodendroglial expression of Ugcg, no influence on glycosphingolipid content in brain and myelin extracts; Mus musculus [Saadat 2010]
- antisense expression inhibits enzyme activity; Homo sapiens [Di Sano 2003]
- deletion mutants, lacking the first 10 or the last 8 amino acid residues, show only 4% of the wild-type activity; Rattus norvegicus [Marks 1999]
- loss of enzyme function by RNA interference leads to increased apoptotic cell death, conversely targeted expression of the enzyme can rescue cell death, overview; Drosophila melanogaster [Kohyama-Koganeya 2004]
- animals lacking CGT do not synthesize glycosphingolipids, arrest growth at the first larval stage, and display defects in a subset of cells in their digestive tract, restoring CGT function in these digestive tract cells but not in a variety of other tissues is sufficient to rescue the phenotypes associated with loss of CGT function; Caenorhabditis elegans [Marza 2009]
- C143A (site-directed mutagenesis, increased activity, reduced expression level compared to wild-type); Rattus norvegicus [Marks 2001]
- C207A (site-directed mutagenesis, reduced activity, reduced inhibitory effect of N-ethylmaleimide, reduced expression level compared to wild-type); Rattus norvegicus [Marks 2001]
- C213A (site-directed mutagenesis, reduced activity, reduced expression level compared to wild-type); Rattus norvegicus [Marks 2001]
- C232A (site-directed mutagenesis, reduced expresssion level compared to wild-type); Rattus norvegicus [Marks 2001]
- C290A (site-directed mutagenesis, reduced expression level compared to wild-type); Rattus norvegicus [Marks 2001]
- C296A (site-directed mutagenesis, reduced activity, reduced expression level compared to wild-type); Rattus norvegicus [Marks 2001]
- C321A (site-directed mutagenesis, reduced activity); Rattus norvegicus [Marks 2001]
- C321A/C323A (site-directed mutagenesis, reduced activity); Rattus norvegicus [Marks 2001]
- C343A (site-directed mutagenesis, enhanced activity, slightly reduced expression level compared to wild-type); Rattus norvegicus [Marks 2001]
- C384A (site-directed mutagenesis, enhanced activity); Rattus norvegicus [Marks 2001]
- C86A (site-directed mutagenesis, reduced activity, reduced expression level compared to wild-type); Rattus norvegicus [Marks 2001]
- C98A (site-directed mutagenesis, reduced activity, reduced expression level compared to wild-type); Rattus norvegicus [Marks 2001]
- DELTAFgGCS1 (a null mutation of the FgGCS1 gene becomes resistant to antifungal defensins MsDef1, but not to MtDef4 from Medicago. It shows a significant change in the conidial morphology and displays dramatic polar growth defect, and its mycelia are resistant to cell wall degrading enzymes.GCS1 is not required for pathogenicity of Fusarium graminearum); Fusarium graminearum [Ramamoorthy 2007]
- H169A (26.4% activity compared to wild-type, reduced inhibition by diethyldicarbonate and increased protection by UDP-glucose); Rattus norvegicus [Wu 1999]
- H193A (33.0% activity compared to wild-type, reduced inhibition by diethyldicarbonate and reduced protection by UDP-glucose); Rattus norvegicus [Wu 1999]
- H193D (no activity); Rattus norvegicus [Wu 1999]
- H193N (23.0% activity compared to wild-type, reduced inhibition by diethyldicarbonate and reduced protection by UDP-glucose); Rattus norvegicus [Wu 1999]
- H193R (no activity); Rattus norvegicus [Wu 1999]
- H26A (5.2% activity compared to wild-type); Rattus norvegicus [Wu 1999]
- H26D (10.5% activity compared to wild-type); Rattus norvegicus [Wu 1999]
- H26N (44.5% activity compared to wild-type); Rattus norvegicus [Wu 1999]
- H26R (118.5% activity compared to wild-type, slightly enhanced inhibition by diethyldicarbonate and slightly reduced protection by UDP-glucose); Rattus norvegicus [Wu 1999]
- H308A (35.2% activity compared to wild-type, slightly reduced inhibition by diethyldicarbonate and slightly reduced protection by UDP-glucose); Rattus norvegicus [Wu 1999]
- H308A/H309A (10.8% activity compared to wild-type); Rattus norvegicus [Wu 1999]
- H309A (69.1% activity compared to wild-type); Rattus norvegicus [Wu 1999]
- H322A (3.8% activity compared to wild-type); Rattus norvegicus [Wu 1999]
- H322D (2.6% activity compared to wild-type); Rattus norvegicus [Wu 1999]
- H322N (49.8% activity compared to wild-type, slightly enhanced inhibition by diethyldicarbonate and slightly reduced protection by UDP-glucose); Rattus norvegicus [Wu 1999]
- H322R (no activity); Rattus norvegicus [Wu 1999]
- H36A (103.2% activity compared to wild-type, slightly enhanced inhibition by diethyldicarbonate and slightly reduced protection by UDP-glucose); Rattus norvegicus [Wu 1999]
- H90A (119.3% activity compared to wild-type); Rattus norvegicus [Wu 1999]

References:
[Paul 1993] Paul, P.; Lutz, T.M.; Osborn, C.; Kyosseva, S.; Elbein, A.D.; Towbin, H.; Radominska, A.; Drake, R.R. Synthesis and characterization of a new class of inhibitors of membrane-associated UDP-glycosyltransferases (1993), J. Biol. Chem., 268, 12933-12938.
[Basu 1973] Basu, S.; Kaufman, B.; Roseman, S. Enzymatic synthesis of glucocerebroside by a glucosyltransferase from embryonic chicken brain (1973), J. Biol. Chem., 248, 1388-1394.
[Shah 1973] Shah, S.N. UDP-glucose: ceramide glucosyltransferase of rat brain: an association with smooth microsomes and requirement of an intact membrane for enzyme activity (1973), Arch. Biochem. Biophys., 159, 143-150.
[Shukla 1990] Shukla, G.S.; Radin, N.S. Glucosyceramide synthase of mouse kidney: further characterization with an improved assay method (1990), Arch. Biochem. Biophys., 283, 372-378.
[Matsuo 1992] Matsuo, N.; Nomura, T.; Imokawa, G. A rapid and simple assay method for UDP-glucose:ceramide glucosyltransferase (1992), Biochim. Biophys. Acta, 1116, 97-103.
[Vunnam 1979] Vunnam, R.R.; Radin, N.S. Short chain ceramides as substrates for glucocerebroside synthetase. Differences between liver and brain enzymes (1979), Biochim. Biophys. Acta, 573, 73-82.
[Durieux 1990] Durieux, I.; Martel, M.B.; Got, R. Solubilization of UDPglucose-ceramide glucosyltransferase from the Golgi apparatus (1990), Biochim. Biophys. Acta, 1024, 263-266.
[Coste 1985] Coste, H.; Martel, M.B.; Azzar, G.; Got, R. UDPglucose-ceramide glucosyltransferase from porcine submaxillary glands is associated with the Golgi apparatus (1985), Biochim. Biophys. Acta, 814, 1-7.
[Nakayama 1995] Nakayama, M.; Kojima, M.; Ohnishi, M.; Ito, S. Enzymatic formation of plant cerebroside: properties of UDP-glucose:ceramide glucosyltransferase in radish seedlings (1995), Biosci. Biotechnol. Biochem., 59, 1882-1886.
[Ichikawa 1996] Ichikawa, S.; Sakiyama, H.; Suzuki, G.; Hidari, K.I.P.J.; Hirabayashi, Y. Expression cloning of a cDNA for human ceramide glucosyltransferase that catalyzes the first glycosylation step of glycosphingolipid synthesis (1996), Proc. Natl. Acad. Sci. USA, 93, 4638-4643.
[Paul 1996] Paul, P.; Kamisaka, Y.; Marks, D.L.; Pagano, R.E. Purification and characterization of UDP-glucose:ceramide glucosyltransferase from rat liver Golgi membranes (1996), J. Biol. Chem., 271, 2287-2293.
[Chujor 1998] Chujor, C.S.; Feingold, K.R.; Elias, P.M.; Holleran, W.M. Glucosylceramide synthase activity in murine epidermis: quantitation, localization, regulation, and requirement for barrier homeostasis (1998), J. Lipid Res., 39, 277-285.
[Ichikawa 1998] Ichikawa, S.; Hirabayashi, Y. Glucosylceramide synthase and glycosphingolipid synthesis (1998), Trends Cell Biol., 8, 198-202.
[Itoh 2003] Itoh, M.; Kitano, T.; Watanabe, M.; Kondo, T.; Yabu, T.; Taguchi, Y.; Iwai, K.; Tashima, M.; Uchiyama, T.; Okazaki, T. Possible role of ceramide as an indicator of chemoresistance: decrease of the ceramide content via activation of glucosylceramide synthase and sphingomyelin synthase in chemoresistant leukemia (2003), Clin. Cancer Res., 9, 415-423.
[Marks 1999] Marks, D.L.; Wu, K.; Paul, P.; Kamisaka, Y.; Watanabe, R.; Pagano, R.E. Oligomerization and topology of the Golgi membrane protein glucosylceramide synthase (1999), J. Biol. Chem., 274, 451-456.
[Wu 1999] Wu, K.; Marks, D.L.; Watanabe, R.; Paul, P.; Rajan, N.; Pagano, R.E. Histidine-193 of rat glucosylceramide synthase resides in a UDP-glucose-and inhibitor (D-threo-1-phenyl-2-decanoylamino-3-morpholinopropan-1-ol)-binding region: a biochemical and mutational study (1999), Biochem. J., 341, 395-400.
[Shayman 2000] Shayman, J.A.; Abe, A. Glucosylceramide synthase: assay and properties (2000), Methods Enzymol., 311, 42-49.
[Marks 2000] Marks, D.L.; Paul, P.; Kamisaka, Y.; Pagano, R.E. Methods for studying glucosylceramide synthase (2000), Methods Enzymol., 311, 50-59.
[Marks 2001] Marks, D.L.; Dominguez, M.; Wu, K.; Pagano, R.E. Identification of active site residues in glucosylceramide synthase. A nucleotide-binding/catalytic motif conserved with processive beta-glycosyltransferases (2001), J. Biol. Chem., 276, 26492-26498.
[Saito 2002] Saito, M.; Fukushima, Y.; Tatsumi, K.; Bei, L.; Fujiki, Y.; Iwamori, M.; Igarashi, T.; Sakakihara, Y. Molecular cloning of Chinese hamster ceramide glucosyltransferase and its enhanced expression in peroxisome-defective mutant Z65 cells (2002), Arch. Biochem. Biophys., 403, 171-178.
[Hayashi 2005] Hayashi, Y.; Horibata, Y.; Sakaguchi, K.; Okino, N.; Ito, M. A sensitive and reproducible assay to measure the activity of glucosylceramide synthase and lactosylceramide synthase using HPLC and fluorescent substrates (2005), Anal. Biochem., 345, 181-186.
[Hillig 2005] Hillig, I.; Warnecke, D.; Heinz, E. An inhibitor of glucosylceramide synthase inhibits the human enzyme, but not enzymes from other organisms (2005), Biosci. Biotechnol. Biochem., 69, 1782-1785.
[Di Sano 2003] Di Sano, F.; Fazi, B.; Citro, G.; Lovat, P.E.; Cesareni, G.; Piacentini, M. Glucosylceramide synthase and its functional interaction with RTN-1C regulate chemotherapeutic-induced apoptosis in neuroepithelioma cells (2003), Cancer Res., 63, 3860-3865.
[Couto 2004] Couto, A.S.; Caffaro, C.; Uhrig, M.L.; Kimura, E.; Peres, V.J.; Merino, E.F.; Katzin, A.M.; Nishioka, M.; Nonami, H.; Erra-Balsells, R. Glycosphingolipids in Plasmodium falciparum. Presence of an active glucosylceramide synthase (2004), Eur. J. Biochem., 271, 2204-2214.
[Kohyama-Koganeya 2004] Kohyama-Koganeya, A.; Sasamura, T.; Oshima, E.; Suzuki, E.; Nishihara, S.; Ueda, R.; Hirabayashi, Y. Drosophila glucosylceramide synthase: a negative regulator of cell death mediated by proapoptotic factors (2004), J. Biol. Chem., 279, 35995-36002.
[Gouaze 2004] Gouaze, V.; Yu, J.Y.; Bleicher, R.J.; Han, T.Y.; Liu, Y.Y.; Wang, H.; Gottesman, M.M.; Bitterman, A.; Giuliano, A.E.; Cabot, M.C. Overexpression of glucosylceramide synthase and P-glycoprotein in cancer cells selected for resistance to natural product chemotherapy (2004), Mol. Cancer Ther., 3, 633-639.
[Aerts 2007] Aerts, J.M.; Ottenhoff, R.; Powlson, A.S.; Grefhorst, A.; van Eijk, M.; Dubbelhuis, P.F.; Aten, J.; Kuipers, F.; Serlie, M.J.; Wennekes, T.; Sethi, J.K.; ORahilly, S.; Overkleeft, H.S. Pharmacological inhibition of glucosylceramide synthase enhances insulin sensitivity (2007), Diabetes, 56, 1341-1349.
[Marks 2008] Marks, N.; Berg, M.J.; Saito, M.; Saito, M. Glucosylceramide synthase decrease in frontal cortex of Alzheimer brain correlates with abnormal increase in endogenous ceramides: consequences to morphology and viability on enzyme suppression in cultured primary neurons (2008), Brain Res., 1191, 136-147.
[Li 2008] Li, H.; Liu, T.; Zhang, Y.; Favre, S.; Bello, C.; Vogel, P.; Butters, T.D.; Oikonomakos, N.G.; Marrot, J.; Bleriot, Y. New synthetic seven-membered 1-azasugars displaying potent inhibition towards glycosidases and glucosylceramide transferase (2008), ChemBioChem, 9, 253-260.
[Dbaibo 2007] Dbaibo, G.S.; Kfoury, Y.; Darwiche, N.; Panjarian, S.; Kozhaya, L.; Nasr, R.; Abdallah, M.; Hermine, O.; El-Sabban, M.; de The, H.; Bazarbachi, A. Arsenic trioxide induces accumulation of cytotoxic levels of ceramide in acute promyelocytic leukemia and adult T-cell leukemia/lymphoma cells through de novo ceramide synthesis and inhibition of glucosylceramide synthase activity (2007), Haematologica, 92, 753-762.
[Xie 2008] Xie, P.; Shen, Y.F.; Shi, Y.P.; Ge, S.M.; Gu, Z.H.; Wang, J.; Mu, H.J.; Zhang, B.; Qiao, W.Z.; Xie, K.M. Overexpression of glucosylceramide synthase in associated with multidrug resistance of leukemia cells (2008), Leuk. Res., 32, 475-480.
[Ramamoorthy 2007] Ramamoorthy, V.; Cahoon, E.B.; Li, J.; Thokala, M.; Minto, R.E.; Shah, D.M. Glucosylceramide synthase is essential for alfalfa defensin-mediated growth inhibition but not for pathogenicity of Fusarium graminearum (2007), Mol. Microbiol., 66, 771-786.
[Saadat 2010] Saadat, L.; Dupree, J.L.; Kilkus, J.; Han, X.; Traka, M.; Proia, R.L.; Dawson, G.; Popko, B. Absence of oligodendroglial glucosylceramide synthesis does not result in CNS myelin abnormalities or alter the dysmyelinating phenotype of CGT-deficient mice (2010), Glia, 58, 391-398.
[Niimura 2010] Niimura, Y.; Moue, T.; Takahashi, N.; Nagai, K.I. Modification of sphingoglycolipids and sulfolipids in kidney cell lines under heat stress: Activation of monohexosylceramide synthesis as a ceramide scavenger (2010), Glycobiology, 20, 710-717.
[Crespo 2008] Crespo, P.M.; Silvestre, D.C.; Gil, G.A.; Maccioni, H.J.; Daniotti, J.L.; Caputto, B.L. c-Fos activates glucosylceramide synthase and glycolipid synthesis in PC12 cells (2008), J. Biol. Chem., 283, 31163-31171.
[Ruckhaeberle 2009] Ruckhaeberle, E.; Karn, T.; Hanker, L.; Gaetje, R.; Metzler, D.; Holtrich, U.; Kaufmann, M.; Rody, A. Prognostic relevance of glucosylceramide synthase (GCS) expression in breast cancer (2009), J. Cancer Res. Clin. Oncol., 135, 81-90.
[Marza 2009] Marza, E.; Simonsen, K.T.; Faergeman, N.J.; Lesa, G.M. Expression of ceramide glucosyltransferases, which are essential for glycosphingolipid synthesis, is only required in a small subset of C. elegans cells (2009), J. Cell Sci., 122, 822-833.
[Gupta 2010] Gupta, V.; Patwardhan, G.A.; Zhang, Q.J.; Cabot, M.C.; Jazwinski, S.M.; Liu, Y.Y. Direct quantitative determination of ceramide glycosylation in vivo: a new approach to evaluate cellular enzyme activity of glucosylceramide synthase (GlcT-1) (2010), J. Lipid Res., 51, 866-874.
[Patwardhan 2009] Patwardhan, G.; Zhang, Q.; Yin, D.; Gupta, V.; Bao, J.; Senkal, C.; Ogretmen, B.; Cabot, M.; Shah, G.; Sylvester, P.; Jazwinski, S.; Liu, Y. A new mixed-backbone oligonucleotide against glucosylceramide synthase sensitizes multidrug-resistant tumors to apoptosis (2009), PLoS ONE, 4, e6938.
[Wennekes 2009] Wennekes, T.; van den Berg, R.; Bonger, K.; Donker-Koopman, W.; Ghisaidoobe, A.; van der Marel, G.; Strijland, A.; Aerts, J.; Overkleeft, H. Synthesis and evaluation of dimeric lipophilic iminosugars as inhibitors of glucosylceramide metabolism (2009), Tetrahedron Asymmetry, 20, 836-846.
[Haynes 2012] Haynes, T.A.; Filippov, V.; Filippova, M.; Yang, J.; Zhang, K.; Duerksen-Hughes, P.J. DNA damage induces down-regulation of UDP-glucose ceramide glucosyltransferase, increases ceramide levels and triggers apoptosis in p53-deficient cancer cells (2012), Biochim. Biophys. Acta, 1821, 943-953.
[Nomura 2011] Nomura, K.H.; Murata, D.; Hayashi, Y.; Dejima, K.; Mizuguchi, S.; Kage-Nakadai, E.; Gengyo-Ando, K.; Mitani, S.; Hirabayashi, Y.; Ito, M.; Nomura, K. Ceramide glucosyltransferase of the nematode Caenorhabditis elegans is involved in oocyte formation and in early embryonic cell division (2011), Glycobiology, 21, 834-848.
[Gupta 2012] Gupta, V.; Bhinge, K.N.; Hosain, S.B.; Xiong, K.; Gu, X.; Shi, R.; Ho, M.Y.; Khoo, K.H.; Li, S.C.; Li, Y.T.; Ambudkar, S.V.; Jazwinski, S.M.; Liu, Y.Y. Ceramide glycosylation by glucosylceramide synthase selectively maintains the properties of breast cancer stem cells (2012), J. Biol. Chem., 287, 37195-37205.
[Kohyama-Koganeya 2011] Kohyama-Koganeya, A.; Nabetani, T.; Miura, M.; Hirabayashi, Y. Glucosylceramide synthase in the fat body controls energy metabolism in Drosophila (2011), J. Lipid Res., 52, 1392-1399.
[Niino 2013] Niino, S.; Nakamura, Y.; Hirabayashi, Y.; Nagano-Ito, M.; Ichikawa, S. A small molecule inhibitor of Bcl-2, HA14-1, also inhibits ceramide glucosyltransferase (2013), Biochem. Biophys. Res. Commun., 433, 170-174.
[van den Berg 2015] van den Berg, R.J.; van Rijssel, E.R.; Ferraz, M.J.; Houben, J.; Strijland, A.; Donker-Koopman, W.E.; Wennekes, T.; Bonger, K.M.; Ghisaidoobe, A.B.; Hoogendoorn, S.; van der Marel, G.A.; Codee, J.D.; Overkleeft, H.S.; Aerts, J.M. Synthesis and evaluation of hybrid structures composed of two glucosylceramide synthase inhibitors (2015), ChemMedChem, 10, 2042-2062.
[Alam 2015] Alam, S.; Fedier, A.; Kohler, R.S.; Jacob, F. Glucosylceramide synthase inhibitors differentially affect expression of glycosphingolipids (2015), Glycobiology, 25, 351-356.
[Ashe 2015] Ashe, K.M.; Budman, E.; Bangari, D.S.; Siegel, C.S.; Nietupski, J.B.; Wang, B.; Desnick, R.J.; Scheule, R.K.; Leonard, J.P.; Cheng, S.H.; Marshall, J. Efficacy of enzyme and substrate reduction therapy with a novel antagonist of glucosylceramide synthase for Fabry disease (2015), Mol. Med., 21, 389-399.
[Chiu 2015] Chiu, W.H.; Su, W.C.; Li, C.L.; Chen, C.L.; Lin, C.F. An increase in glucosylceramide synthase induces Bcl-xL-mediated cell survival in vinorelbine-resistant lung adenocarcinoma cells (2015), Oncotarget, 6, 20513-20524.
[Wegner 2018] Wegner, M.S.; Schoemel, N.; Gruber, L.; Oertel, S.B.; Kjellberg, M.A.; Mattjus, P.; Kurz, J.; Trautmann, S.; Peng, B.; Wegner, M.; Kaulich, M.; Ahrends, R.; Geisslinger, G.; Groesch, S. UDP-glucose ceramide glucosyltransferase activates AKT, promoted proliferation, and doxorubicin resistance in breast cancer cells (2018), Cell. Mol. Life Sci., 75, 3393-3410 .